Free Radical Scavengers
Rattus norvegicus, Comparative Toxicogenomics Database, MeSH D016166

Effects on cell and tissue processes:
- Free Radical Scavengers inhibits the reaction [Morphine results in increased apoptotic process], in Kidney Glomerulus, Epithelial Cells, Cells, Cultured (PMID 12812915)
- Free Radical Scavengers inhibits the reaction [Morphine results in increased cell population proliferation], in Kidney Glomerulus, Epithelial Cells, Cells, Cultured (PMID 12812915)
